The increasing accumulation of HMGB1 in the nucleus causes cardiomyocyte death via HMGB1/HSPB1/CCN2 pathway
Adverse outcome pathway 586, AOP-Wiki. Short name: Accumulation of HMGB1 in the nucleus causes cardiomyocyte death

Abstract:
Cardiotoxicity denotes drug-induced structural and functional cardiac impairment, encompassing subclinical abnormalities, cardiomyocyte depletion, fibrotic remodeling, and ultrastructural alterations. Established mechanisms involve ionic channel dysregulation, reactive oxygen species (ROS)-mediated oxidative stress, mitochondrial dysfunction, metabolic disturbances, and epigenetic modulation. However, upstream regulatory determinants remain elusive.
Multi-target receptor tyrosine kinase inhibitors (MTTKIs) demonstrate therapeutic efficacy against diverse cancers but induce frequent and severe cardiotoxicity. This adverse effect exhibits high clinical incidence and irreversibility, substantially limiting drug utility. For example, sunitinib therapy associates with left ventricular ejection fraction reduction in 20% of patients and congestive heart failure in 8%, imposing significant cardiovascular burden.
A specific adverse outcome pathway (AOP) has been characterized, mediated by High Mobility Group Box 1 Protein (HMGB1), providing mechanistic insights into cardiotoxicity. In this AOP, the Molecular Initiating Event (MIE) is "HMGB1 accumulation," triggering four Key Events (KEs): " The expression of HSPB1," "AAA-ATPase VCP/p97 extracts CNN2," "Autophagic flux blockade," and "Myocardial cell death." Ultimately, this pathway culminates in the Adverse Outcome (AO) of Heart injury.

No key events are listed yet.

Known modulating factors:
Modulating Factor (MF) | Influence or Outcome | KER(s) involved
| |

References:
- Xu Z, Jin Y, Gao Z, Zeng Y, Du J, Yan H, Chen X, Ping L, Lin N, Yang B, He Q, Luo P. Autophagic degradation of CCN2 (cellular communication network factor 2) causes cardiotoxicity of sunitinib. Autophagy. 2022 May;18(5):1152-1173.
- Del Re DP, Amgalan D, Linkermann A, et al. Fundamental mechanisms of regulated cell death and implications for heart disease. Physiol Rev. 2019;99:1763–1817.
- Jin Y, Xu ZF, Yan H, et al. A Comprehensive Review of Clinical Cardiotoxicity Incidence of FDA-Approved Small-Molecule Kinase Inhibitors. Front Pharmacol. 2020; 11:891.
- Raymond E, Dahan L, Raoul JL, et al. Sunitinib malate for the treatment of pancreatic neuroendocrine tumors. New Engl J Med. 2011; 364:501–513.
- Chu TF, Rupnick MA, Kerkela R, et al. Cardiotoxicity associated with tyrosine kinase inhibitor sunitinib. Lancet. 2007; 370:2011–2019.
- Luo PH, Xu ZF, Li GQ, et al. HMGB1 represses the anti-cancer activity of sunitinib by governing TP53 autophagic degradation via its nucleus-to-cytoplasm transport. Autophagy. 2018;14 (12):2155–2170.
- Kang R, Livesey KM, Zeh HJ, et al. Metabolic regulation by HMGB1-mediated autophagy and mitophagy. Autophagy. 2011; 7:1256–1258.